Data on one enzyme class from the literature (BRENDA)
Reaction: CDP-alpha-D-paratose + NADP+ = CDP-4-dehydro-3,6-dideoxy-alpha-D-glucose + NADPH + H+
Substrates and products in Salmonella enterica subsp. enterica serovar Typhi: CDP-4-dehydro-3,6-dideoxy-alpha-D-glucose + NADPH + H+ -> CDP-alpha-D-paratose + NADP+ (product: conversion is almost quantitative) [Hallis 1998]; enzyme catalyzes the stereospecific hydride transfer of the pro-S hydrogen from the C-4' position of the reduced coenzyme to C-4 of the substrate, CDP-3,6-dideoxy-D-glycero-D-glycero-4-hexulose. The overall equilibrium of this catalysis greatly favors the formation of the reduced sugar product and the oxidized coenzyme [Hallis 1998]
Cofactors in Salmonella enterica subsp. enterica serovar Typhi: NADH (NADPH is 10fold prefered over NADH) [Hallis 1998]; NADPH (NADPH is 10fold prefered over NADH. Enzyme exhibits a high affinity for NADPH with a much smaller dissociation constant of 0.005microM compared to the Km of 0.26 mM) [Hallis 1998]
Inhibitors (-) in Salmonella enterica subsp. enterica serovar Typhi: adenosine triphosphate ribose (competitive inhibitor with respect to NADPH and either an uncompetitive or a mixed type inhibitor with respect to CDP-3,6-dideoxy-D-glycero-D-glycero-4-hexulose) [Hallis 1998]; CDP (competitive inhibitor with respect to CDP-3,6-dideoxy-D-glycero-D-glycero-4-hexulose and either an uncompetitive or a mixed type inhibitor with respect to NADPH) [Hallis 1998]; CDP-paratose (competitive inhibitor against CDP-3,6-dideoxy-D-glycero-D-glycero-4-hexulose and mixed type or uncompetitive inhibitor with respect to NADPH) [Hallis 1998]; NADP+ (mixed type or uncompetitive inhibitor with respect to CDP-3,6-dideoxy-D-glycero-D-glycero-4-hexulose and competitive inhibitor for NADPH) [Hallis 1998]
KM in Salmonella enterica subsp. enterica serovar Typhi: 0.026 mM for NADPH (pH 8.0, 25°C) [Hallis 1998]
Specific activity in Salmonella enterica subsp. enterica serovar Typhi: 93 µmol/min/mg (pH 8.0, 25°C) [Hallis 1998]
Function in Salmonella enterica subsp. enterica serovar Typhi: physiological function Salmonella serogroup polymorphism based on abequose and paratose arose by divergence from an ancestral gene to give abequose and paratose synthase in different strains or species, and this happened in a bacterial group with low G+C content. Later a recombination event brought either paratose synthase gene rfbS or abeqouse synthase gene rJbJ into the genetic background of the other. These events were followed by one form being picked up by a Salmonella strain and becoming adapted to put a dideoxyhexose into its own 0-antigen [Verma 1989]
Subunits in Salmonella enterica subsp. enterica serovar Typhi: dimer (2 * 29000, SDS-PAGE, 2 * 31501, calculated) [Hallis 1998]; x * 31501, calculated [Verma 1989]
Molecular weight in Salmonella enterica subsp. enterica serovar Typhi: 29000 Da (2 * 29000, SDS-PAGE, 2 * 31501, calculated) [Hallis 1998]; 31501 Da (2 * 29000, SDS-PAGE, 2 * 31501, calculated) [Hallis 1998]; 55000 Da (gel filtration) [Hallis 1998]; 31501 x * 31501, calculated [Verma 1989]
pH optimum in Salmonella enterica subsp. enterica serovar Typhi: 7 (buffer 0.2 M potassium phosphate) [Hallis 1998]
Stability in Salmonella enterica subsp. enterica serovar Typhi: enzyme is very unstable at low protein concentration [Hallis 1998]
Storage in Salmonella enterica subsp. enterica serovar Typhi: -80°C, stable for at least 1 year [Hallis 1998]
Cloning in Salmonella enterica subsp. enterica serovar Typhi: expression in Escherichia coli [Hallis 1998]

Enzyme: EC 1.1.1.342: CDP-paratose synthase.
Class: Oxidoreductases > Acting on the CH-OH group of donors > With NAD+ or NADP+ as acceptor
Synonyms: rfbS
KEGG pathways: Amino sugar and nucleotide sugar metabolism
MetaCyc pathways: CDP-paratose biosynthesis; CDP-tyvelose biosynthesis
Protein in Salmonella enterica subsp. enterica serovar Typhi: studied in [Hallis 1998]; rfbS (P14168) [Verma 1989]
Names used in Salmonella enterica subsp. enterica serovar Typhi: rfbS [Hallis 1998]

References:
[Hallis 1998] Hallis, T.M.; Lei, Y.; Que, N.L.; Liu, H. Mechanistic studies of the biosynthesis of paratose: purification and characterization of CDP-paratose synthase (1998), Biochemistry, 37, 4935-4945.
[Verma 1989] Verma, N.; Reeves, P. Identification and sequence of rfbS and rfbE, which determine antigenic specificity of group A and group D Salmonellae (1989), J. Bacteriol., 171, 5694-5701.